EC 3.4.24.69: bontoxilysin (BRENDA) (part 9 of 11)
Reaction: Limited hydrolysis of proteins of the neuroexocytosis apparatus, synaptobrevin (also known as neuronal vesicle-associated membrane protein, VAMP), synaptosome-associated protein of 25 kDa (SNAP25) or syntaxin. No detected action on small molecule substrates

Chellappan, G.; Kumar, R.; Santos, E.; Goyal, D.; Cai, S.; Singh, B. Structural and functional analysis of botulinum neurotoxin subunits for pH-dependent membrane channel formation and translocation (2015), Biochim. Biophys. Acta, 1854, 1510-1516.
Organisms: Clostridium botulinum, Clostridium botulinum Hall
Protein: a (Q7B8V4) [Clostridium botulinum, Clostridium botulinum Hall]
Thermal stability: 51-60 °C (the melting temperature is around 51°C at pH 7.2 and 60.4°C at pH 4.5) [Clostridium botulinum]
Names used: BoNT/A (subtype) [Clostridium botulinum]; Botulinum neurotoxin [Clostridium botulinum]

Kumar, R.; Cai, S.; Ojadi, E.; Singh, B. Resolution of sub-nanosecond motions in botulinum neurotoxin endopeptidase: An evidence of internal flexibility (2015), Biochim. Biophys. Acta, 1854, 321-326.
Organisms: Clostridium botulinum
Protein: a (Q7B8V4)
Natural substrates and products: SNAP-25 + H2O -> ?
Thermal stability: 46.4 °C (melting temperature)
Organic solvents: Glycerol (secondary and tertiary structures are substantially stabilized by the presence of 10-50% (v/v) glycerol)
Names used: BoNT/A (subtype); botulinum neurotoxin a; LCA (light chain of botulinum neurotoxin A)

Zhang, Y.; Gardberg, A.; Edwards, T.; Sankaran, B.; Robinson, H.; Varnum, S.; Buchko, G. Structural insights into the functional role of the Hcn sub-domain of the receptor-binding domain of the botulinum neurotoxin mosaic serotype C/D (2013), Biochimie, 95, 1379-1385.
Organisms: Clostridium botulinum
Protein: C (Q5DW55)
Subunits: heterodimer (1 * 100000 + 1 * 50000, SDS-PAGE)
Molecular weight: 50000 Da (1 * 100000 + 1 * 50000, SDS-PAGE); 100000 Da (1 * 100000 + 1 * 50000, SDS-PAGE)
Crystal structure: subtype BoNT/CD-heavy chain receptor binding domain, hanging drop vapor diffusion method, using 1.6 M (NH4)2SO4, 2% (w/v) PEG 400, and 0.1 M HEPES, pH 7.5
Cloning: expressed in Escherichia coli
Purification: Ni-NTA column chromatography
Names used: BoNT/CD (subtype); Botulinum neurotoxin

Seki, H.; Pellett, S.; Silhar, P.; Stowe, G.; Blanco, B.; Lardy, M.; Johnson, E.; Janda, K. Synthesis/biological evaluation of hydroxamic acids and their prodrugs as inhibitors for botulinum neurotoxin A light chain (2014), Bioorg. Med. Chem., 22, 1208-1217.
Organisms: Clostridium botulinum, Clostridium botulinum Hall
Protein: botA (A5HZZ9) [Clostridium botulinum, Clostridium botulinum Hall]
Substrates and products: SNAP-25 + H2O -> ? [Clostridium botulinum, Clostridium botulinum Hall]
Inhibitors (-): 3-(2,4-dichlorophenyl)-5-(4-fluorophenethoxy)-N-hydroxypentanamide [Clostridium botulinum]; 3-(2,4-dichlorophenyl)-N1-(4-fluoro-2-methoxyphenyl)-N5-hydroxypentanediamide [Clostridium botulinum]; 3-(2,4-dichlorophenyl)-N1-(4-fluorophenethyl)-N5-hydroxypentanediamide [Clostridium botulinum]; 3-(2,4-dichlorophenyl)-N1-hydroxy-N5-(4-methoxyphenethyl)pentanediamide [Clostridium botulinum]; 3-(2,4-dichlorophenyl)-N1-hydroxy-N5-(o-tolyl)pentanediamide [Clostridium botulinum]; 5-((3-bromoadamantan-1-yl)methoxy)-3-(2,4-dichlorophenyl)-N-hydroxypentanamide [Clostridium botulinum]; 5-(allyloxy)-3-(2,4-dichlorophenyl)-N-hydroxypentanamide [Clostridium botulinum]; 5-(benzyloxy)-3-(2,4-dichlorophenyl)-N-hydroxypentanamide [Clostridium botulinum]; N-hydroxy-2-(tricyclo[3.3.1.13,7]dec-1-yl)acetamide [Clostridium botulinum]; N1-(2-cyclopropylethyl)-3-(2,4-dichlorophenyl)-N5-hydroxypentanediamide [Clostridium botulinum]; N1-(4-bromophenyl)-3-(2,4-dichlorophenyl)-N5-hydroxypentanediamide [Clostridium botulinum]
Ki: 0.00046 mM for N-hydroxy-2-(tricyclo[3.3.1.13,7]dec-1-yl)acetamide (at pH 7.4 and 37°C) [Clostridium botulinum]; 0.001 mM for 3-(2,4-dichlorophenyl)-N1-(4-fluoro-2-methoxyphenyl)-N5-hydroxypentanediamide (at pH 7.4 and 37°C) [Clostridium botulinum]; 0.0021 mM for 3-(2,4-dichlorophenyl)-5-(4-fluorophenethoxy)-N-hydroxypentanamide (at pH 7.4 and 37°C) [Clostridium botulinum]
IC50: 0.00097 mM for 3-(2,4-dichlorophenyl)-5-(4-fluorophenethoxy)-N-hydroxypentanamide (at pH 7.4 and 37°C) [Clostridium botulinum]; 0.0011 mM for 3-(2,4-dichlorophenyl)-N1-(4-fluoro-2-methoxyphenyl)-N5-hydroxypentanediamide (at pH 7.4 and 37°C) [Clostridium botulinum]; 0.002 mM for 3-(2,4-dichlorophenyl)-N1-hydroxy-N5-(o-tolyl)pentanediamide (at pH 7.4 and 37°C) [Clostridium botulinum]; 0.0026 mM for 3-(2,4-dichlorophenyl)-N1-(4-fluorophenethyl)-N5-hydroxypentanediamide (at pH 7.4 and 37°C) [Clostridium botulinum]; 0.0029 mM for 5-(benzyloxy)-3-(2,4-dichlorophenyl)-N-hydroxypentanamide (at pH 7.4 and 37°C) [Clostridium botulinum]; 0.0054 mM for 5-(allyloxy)-3-(2,4-dichlorophenyl)-N-hydroxypentanamide (at pH 7.4 and 37°C) [Clostridium botulinum]; 0.0064 mM for N1-(4-bromophenyl)-3-(2,4-dichlorophenyl)-N5-hydroxypentanediamide (at pH 7.4 and 37°C) [Clostridium botulinum]; 0.0067 mM for 3-(2,4-dichlorophenyl)-N1-hydroxy-N5-(4-methoxyphenethyl)pentanediamide (at pH 7.4 and 37°C) [Clostridium botulinum]; 0.0092 mM for N1-(2-cyclopropylethyl)-3-(2,4-dichlorophenyl)-N5-hydroxypentanediamide (at pH 7.4 and 37°C) [Clostridium botulinum]; 0.013 mM for 5-((3-bromoadamantan-1-yl)methoxy)-3-(2,4-dichlorophenyl)-N-hydroxypentanamide (at pH 7.4 and 37°C) [Clostridium botulinum]
Names used: BoNT/A [Clostridium botulinum]; botulinum neurotoxin a [Clostridium botulinum]

Bremer, P.; Hixon, M.; Janda, K. Benzoquinones as inhibitors of botulinum neurotoxin serotype A (2014), Bioorg. Med. Chem., 22, 3971-3981.
Organisms: Clostridium botulinum
Protein: botA (A5HZZ9)
Substrates and products: SNAPtide + H2O -> ?
Inhibitors (-): 2,5-dichlorocyclohexa-2,5-diene-1,4-dione; 2,5-dimethoxy-3-(4-methylphenyl)naphthalene-1,4-dione; 2-(3,6-dioxocyclohexa-1,4-dien-1-yl)acetic acid; 2-(4-iodophenyl)cyclohexa-2,5-diene-1,4-dione; 2-(4-methylphenyl)naphthalene-1,4-dione; 2-(pyridin-2-ylamino)cyclohexa-2,5-diene-1,4-dione; 2-amino-N-(4-phenoxyphenyl)acetamide; 2-amino-N-[3-(benzyloxy)phenyl]acetamide; 2-chlorocyclohexa-2,5-diene-1,4-dione; 2-methoxy-3-(4-methylphenyl)cyclohexa-2,5-diene-1,4-dione; 2-methoxycyclohexa-2,5-diene-1,4-dione; 2-methylcyclohexa-2,5-diene-1,4-dione; 2-methylnaphthalene-1,4-dione; 2-phenylcyclohexa-2,5-diene-1,4-dione; 2-[[17-oxoestra-1,3,5(10)-trien-3-yl]oxy]cyclohexa-2,5-diene-1,4-dione; 3-(3,6-dioxocyclohexa-1,4-dien-1-yl)propanoic acid; 5,8-dihydroxynaphthalene-1,4-dione; 5,8-dioxo-5,8-dihydronaphthalen-1-yl acetate; 5,8-dioxo-5,8-dihydronaphthalen-1-yl cyclopentanecarboxylate; 5-(benzyloxy)naphthalene-1,4-dione; 5-hydroxynaphthalene-1,4-dione; 5-methoxynaphthalene-1,4-dione; 5-methyl-2-(propan-2-yl)naphthalene-1,4-dione; 6-hydroxynaphthalene-1,4-dione; 6-[(2,5-dimethoxyphenyl)amino]-N-(4-phenoxybenzyl)picolinamide; 6-[(3,6-dioxocyclohexa-1,4-dien-1-yl)amino]-N-(4-phenoxybenzyl)picolinamide; cyclohexa-2,5-diene-1,4-dione; methyl 6-[(3,6-dioxocyclohexa-1,4-dien-1-yl)amino]picolinate; N-(4-phenoxybenzyl)picolinamide; N-(pyridin-2-yl)prop-2-enamide; N-(pyridin-3-yl)prop-2-enamide; N-([1,1'-biphenyl]-4-ylmethyl)-1-(2,5-dimethoxybenzyl)-1H-1,2,4-triazole-3-carboxamide; N-([1,1'-biphenyl]-4-ylmethyl)-1-[(3,6-dioxocyclohexa-1,4-dien-1-yl)methyl]-1H-1,2,4-triazole-3-carboxamide; N-([1,1'-biphenyl]-4-ylmethyl)-1H-1,2,4-triazole-3-carboxamide; N-([1,1'-biphenyl]-4-ylmethyl)-2-aminoacetamide; N-[3-(benzyloxy)phenyl]-2-[(2,5-dimethoxybenzyl)amino]acetamide; N-[3-(benzyloxy)phenyl]-2-[[(3,6-dioxocyclohexa-1,4-dien-1-yl)methyl]amino]acetamide; naphthalene-1,4-dione
IC50: 0.0023 mM for 6-[(3,6-dioxocyclohexa-1,4-dien-1-yl)amino]-N-(4-phenoxybenzyl)picolinamide (at pH 7.4 and 37°C); 0.0025 mM for N-([1,1'-biphenyl]-4-ylmethyl)-1-[(3,6-dioxocyclohexa-1,4-dien-1-yl)methyl]-1H-1,2,4-triazole-3-carboxamide (at pH 7.4 and 37°C); 0.014 mM for methyl 6-[(3,6-dioxocyclohexa-1,4-dien-1-yl)amino]picolinate (at pH 7.4 and 37°C); 0.018 mM for N-[3-(benzyloxy)phenyl]-2-[[(3,6-dioxocyclohexa-1,4-dien-1-yl)methyl]amino]acetamide (at pH 7.4 and 37°C); 0.025 mM for N-[3-(benzyloxy)phenyl]-2-[(2,5-dimethoxybenzyl)amino]acetamide (at pH 7.4 and 37°C); 0.04 mM for N-([1,1'-biphenyl]-4-ylmethyl)-1-(2,5-dimethoxybenzyl)-1H-1,2,4-triazole-3-carboxamide (at pH 7.4 and 37°C); 0.048 mM for N-(pyridin-3-yl)prop-2-enamide (at pH 7.4 and 37°C); 0.097 mM for 2-(pyridin-2-ylamino)cyclohexa-2,5-diene-1,4-dione (at pH 7.4 and 37°C); 0.1 mM for N-(pyridin-2-yl)prop-2-enamide (at pH 7.4 and 37°C); 0.12 mM for 2-amino-N-(4-phenoxyphenyl)acetamide (at pH 7.4 and 37°C); 0.16 mM for N-([1,1'-biphenyl]-4-ylmethyl)-2-aminoacetamide (at pH 7.4 and 37°C); 0.2 mM for 6-[(2,5-dimethoxyphenyl)amino]-N-(4-phenoxybenzyl)picolinamide (at pH 7.4 and 37°C); 0.21 mM for N-([1,1'-biphenyl]-4-ylmethyl)-1H-1,2,4-triazole-3-carboxamide (at pH 7.4 and 37°C); 0.417 mM for 2-amino-N-[3-(benzyloxy)phenyl]acetamide (at pH 7.4 and 37°C); 0.57 mM for N-(4-phenoxybenzyl)picolinamide (at pH 7.4 and 37°C)
Names used: BoNT/A; botulinum neurotoxin serotype A

Seki, H.; Xue, S.; Hixon, M.; Pellett, S.; Remeš, M.; Johnson, E.; Janda, K. Toward the discovery of dual inhibitors for botulinum neurotoxin A: Concomitant targeting of endocytosis and light chain protease activity (2015), Chem. Commun. (Camb. ), 51, 6226-6229.
Organisms: Clostridium botulinum
Protein: botA (A5HZZ9)
Substrates and products: SNAPtide + H2O -> ?
Inhibitors (-): 3'-O-ethyl-dynasore; 3-hydroxy-N'-[(E)-(2-hydroxyphenyl)methylidene]naphthalene-2-carbohydrazide; 3-hydroxy-N'-[(E)-(3,4,5-trihydroxyphenyl)methylidene]naphthalene-2-carbohydrazide (competitive inhibition); 3-hydroxy-N'-[(E)-(3-hydroxyphenyl)methylidene]naphthalene-2-carbohydrazide; 3H-dynasore; 3H-dyngo-4a; chicoric acid iso-propyl ester (competitive partial inhibition); dynasore; Dyngo-4a (endocytic inhibitor of BoNT/A neurotoxicity through dynamin inhibition, competitive inhibition. Complete inhibition of the BoNT/A light chain at 0.02 mM); lomofungin; N'-[(E)-(2,4,5-trihydroxyphenyl)methylidene]benzohydrazide; N'-[(E)-(2,4,5-trihydroxyphenyl)methylidene]naphthalene-2-carbohydrazide
Ki: 0.00032 mM for Dyngo-4a (pH and temperature not specified in the publication); 0.00046 mM for 3-hydroxy-N'-[(E)-(3,4,5-trihydroxyphenyl)methylidene]naphthalene-2-carbohydrazide (pH and temperature not specified in the publication); 0.0018 mM for chicoric acid iso-propyl ester (pH and temperature not specified in the publication)
IC50: 0.00194 mM for 3-hydroxy-N'-[(E)-(3,4,5-trihydroxyphenyl)methylidene]naphthalene-2-carbohydrazide (pH and temperature not specified in the publication); 0.00625 mM for N'-[(E)-(2,4,5-trihydroxyphenyl)methylidene]naphthalene-2-carbohydrazide (pH and temperature not specified in the publication); 0.0293 mM for dynasore (pH and temperature not specified in the publication); 0.04 mM for 3-hydroxy-N'-[(E)-(2-hydroxyphenyl)methylidene]naphthalene-2-carbohydrazide (IC50 above 0.04 mM, pH and temperature not specified in the publication); 0.04 mM for N'-[(E)-(2,4,5-trihydroxyphenyl)methylidene]benzohydrazide (IC50 above 0.04 mM, pH and temperature not specified in the publication); 0.04 mM for 3'-O-ethyl-dynasore (IC50 above 0.04 mM, pH and temperature not specified in the publication); 0.04 mM for 3H-dyngo-4a (IC50 above 0.04 mM, pH and temperature not specified in the publication); 0.04 mM for 3H-dynasore (IC50 above 0.04 mM, pH and temperature not specified in the publication); 0.04 mM for 3-hydroxy-N'-[(E)-(3-hydroxyphenyl)methylidene]naphthalene-2-carbohydrazide (IC50 above 0.04 mM, pH and temperature not specified in the publication)
Names used: BoNT/A; botulinum neurotoxin a

Pirazzini, M.; Henke, T.; Rossetto, O.; Mahrhold, S.; Krez, N.; Rummel, A.; Montecucco, C.; Binz, T. Neutralisation of specific surface carboxylates speeds up translocation of botulinum neurotoxin type B enzymatic domain (2013), FEBS Lett., 587, 3831-3836.
Organisms: Clostridium botulinum, Clostridium botulinum Okra
Protein: botB (P10844) [Clostridium botulinum, Clostridium botulinum Okra]
Natural substrates and products: SNAP-25 + H2O -> ? [Clostridium botulinum, Clostridium botulinum Okra]; synaptobrevin + H2O -> ? [Clostridium botulinum, Clostridium botulinum Okra]; VAMP-2 + H2O -> ? [Clostridium botulinum, Clostridium botulinum Okra]
Variants: D877N (the mutant shows 20% reduced neurotoxicity compared to the wild type) [Clostridium botulinum]; E48Q (the mutant shows 64% reduced neurotoxicity compared to the wild type) [Clostridium botulinum]; E48Q/D877N (the mutant shows 8% increased neurotoxicity due to faster cytosolic delivery of the enzymatic domain) [Clostridium botulinum]; E48Q/E653K (the mutant shows 9% reduced neurotoxicity compared to the wild type) [Clostridium botulinum]; E48Q/E653Q (the mutant shows 38% reduced neurotoxicity compared to the wild type) [Clostridium botulinum]; E48Q/E653Q/D877N (the mutant shows 54% increased neurotoxicity due to faster cytosolic delivery of the enzymatic domain) [Clostridium botulinum]; E653 K/D877N (the mutant shows 28% increased neurotoxicity due to faster cytosolic delivery of the enzymatic domain) [Clostridium botulinum]; E653K (the mutant shows 15% reduced neurotoxicity compared to the wild type) [Clostridium botulinum]; E653Q (the mutant shows 31% reduced neurotoxicity compared to the wild type) [Clostridium botulinum]; E653Q/D877N (the mutant shows 32% increased neurotoxicity due to faster cytosolic delivery of the enzymatic domain) [Clostridium botulinum]
Cloning: expressed in Escherichia coli [Clostridium botulinum]
Names used: BoNT/B (serotype) [Clostridium botulinum]; Botulinum neurotoxin [Clostridium botulinum]

Vijayalakshmi Ayyar, B.; Roger Aoki, K.; Zouhair Atassi, M. The C-terminal heavy-chain domain of botulinum neurotoxin A is not the only site that binds neurons, as the N-terminal heavy-chain domain also plays a very active role in toxin-cell binding and interactions (2015), Infect. Immun., 83, 1465-1476.
Organisms: Clostridium botulinum, Clostridium botulinum Okra
Inhibitors (-): peptide HN729-845(corresponding to the BoNT/A region comprising heavy-chain N-terminal domain residues 729 to 845) is able to inhibit the binding of 125I-labeled serotype BoNT/A to synaptosomes [Clostridium botulinum]
Names used: BoNT/A [Clostridium botulinum]; botulinum neurotoxin a [Clostridium botulinum]

Mizanur, R.; Frasca, V.; Swaminathan, S.; Bavari, S.; Webb, R.; Smith, L.; Ahmed, S. The C terminus of the catalytic domain of type A botulinum neurotoxin may facilitate product release from the active site (2013), J. Biol. Chem., 288, 24223-24233.
Organisms: Clostridium botulinum
Substrates and products: SNAP-25 + H2O -> ?; VAMP + H2O -> ?
Inhibitors (-): 24-mer C-terminal peptide of LcE1 (the activity of the light chain of botulinum toxin A is significantly reduced to 32% by the peptide with sequence TGRGLVKKIIRFCKNIVSVKGIRK); 32-mer C-terminal peptide of LcA (the activity of the light chain of botulinum toxin A is significantly reduced to 15% by the peptide with sequence KNFTGLFEFYKLLCVRGIITSKTKSLDKGYNK); the C-terminal peptides of LcB-1, LcC1-1, LcD-1, and LcF-1 show no inhibitory effect
Ki: 0.00453 mM for 32-mer C-terminal peptide of LcA (full-length light chain of botulinum toxin A, in 50 mM HEPES, pH 7.4, at 37°C)
KM: 3.6 mM for SNAP-25 (full-length light chain of botulinum toxin A, in 50 mM HEPES, pH 7.4, at 37°C)
kcat: 38.1 s-1 for SNAP-25 (full-length light chain of botulinum toxin A, in 50 mM HEPES, pH 7.4, at 37°C)
Variants: R230L (inactive); Y365N (inactive)
Names used: BoNT/A; Botulinum neurotoxin; LCA (light chain of botulinum neurotoxin A); LcB (light chain of botulinum neurotoxin B); lcc1 (light chain of botulinum neurotoxin C1); LCD (light chain of botulinum neurotoxin D); LCE (light chain of botulinum neurotoxin E); LCF (light chain of botulinum neurotoxin F)

Guo, J.; Chen, S. Unique substrate recognition mechanism of the botulinum neurotoxin D light chain (2013), J. Biol. Chem., 288, 27881-27887.
Organisms: Clostridium botulinum
Protein: botD (P19321)
Natural substrates and products: vesicle-associated membrane protein-2 + H2O -> ?
KM: 0.00209 mM for vesicle-associated membrane protein-2 (mutant enzyme R372A, in 10 mM Tris-HCl (pH 7.6) and 20 mM NaCl, at 37°C); 0.00219 mM for vesicle-associated membrane protein-2 (mutant enzyme R63A, in 10 mM Tris-HCl (pH 7.6) and 20 mM NaCl, at 37°C); 0.00226 mM for vesicle-associated membrane protein-2 (mutant enzyme R63E, in 10 mM Tris-HCl (pH 7.6) and 20 mM NaCl, at 37°C); 0.0024 mM for vesicle-associated membrane protein-2 (mutant enzyme L200D, in 10 mM Tris-HCl (pH 7.6) and 20 mM NaCl, at 37°C); 0.00291 mM for vesicle-associated membrane protein-2 (wild type enzyme, in 10 mM Tris-HCl (pH 7.6) and 20 mM NaCl, at 37°C); 0.00324 mM for vesicle-associated membrane protein-2 (mutant enzyme F50D, in 10 mM Tris-HCl (pH 7.6) and 20 mM NaCl, at 37°C); 0.0033 mM for vesicle-associated membrane protein-2 (mutant enzyme Y168D/L200D, in 10 mM Tris-HCl (pH 7.6) and 20 mM NaCl, at 37°C); 0.00356 mM for vesicle-associated membrane protein-2 (mutant enzyme I191D, in 10 mM Tris-HCl (pH 7.6) and 20 mM NaCl, at 37°C); 0.00446 mM for vesicle-associated membrane protein-2 (mutant enzyme F50D/I191D, in 10 mM Tris-HCl (pH 7.6) and 20 mM NaCl, at 37°C); 0.00481 mM for vesicle-associated membrane protein-2 (mutant enzyme F50A/I191A, in 10 mM Tris-HCl (pH 7.6) and 20 mM NaCl, at 37°C); 0.00796 mM for vesicle-associated membrane protein-2 (mutant enzyme I151D, in 10 mM Tris-HCl (pH 7.6) and 20 mM NaCl, at 37°C); 0.0099 mM for vesicle-associated membrane protein-2 (mutant enzyme W315A, in 10 mM Tris-HCl (pH 7.6) and 20 mM NaCl, at 37°C); 0.01186 mM for vesicle-associated membrane protein-2 (mutant enzyme P154D, in 10 mM Tris-HCl (pH 7.6) and 20 mM NaCl, at 37°C); 0.03245 mM for vesicle-associated membrane protein-2 (mutant enzyme W44A/I152A/P154A, in 10 mM Tris-HCl (pH 7.6) and 20 mM NaCl, at 37°C); 0.03287 mM for vesicle-associated membrane protein-2 (mutant enzyme R23D/H132A, in 10 mM Tris-HCl (pH 7.6) and 20 mM NaCl, at 37°C); 0.03556 mM for vesicle-associated membrane protein-2 (mutant enzyme H132Q, in 10 mM Tris-HCl (pH 7.6) and 20 mM NaCl, at 37°C); 0.04763 mM for vesicle-associated membrane protein-2 (mutant enzyme W315D, in 10 mM Tris-HCl (pH 7.6) and 20 mM NaCl, at 37°C)
kcat: 0.02 s-1 for vesicle-associated membrane protein-2 (mutant enzyme I151D, in 10 mM Tris-HCl (pH 7.6) and 20 mM NaCl, at 37°C); 0.04 s-1 for vesicle-associated membrane protein-2 (mutant enzyme F50D/I191D, in 10 mM Tris-HCl (pH 7.6) and 20 mM NaCl, at 37°C); 0.12 s-1 for vesicle-associated membrane protein-2 (mutant enzyme Y168D/L200D, in 10 mM Tris-HCl (pH 7.6) and 20 mM NaCl, at 37°C); 0.15 s-1 for vesicle-associated membrane protein-2 (mutant enzyme R63E, in 10 mM Tris-HCl (pH 7.6) and 20 mM NaCl, at 37°C); 0.17 s-1 for vesicle-associated membrane protein-2 (mutant enzyme R372A, in 10 mM Tris-HCl (pH 7.6) and 20 mM NaCl, at 37°C); 0.28 s-1 for vesicle-associated membrane protein-2 (mutant enzyme F50A/I191A, in 10 mM Tris-HCl (pH 7.6) and 20 mM NaCl, at 37°C); 0.4 s-1 for vesicle-associated membrane protein-2 (mutant enzyme R63A, in 10 mM Tris-HCl (pH 7.6) and 20 mM NaCl, at 37°C); 0.81 s-1 for vesicle-associated membrane protein-2 (mutant enzyme L200D, in 10 mM Tris-HCl (pH 7.6) and 20 mM NaCl, at 37°C); 0.86 s-1 for vesicle-associated membrane protein-2 (mutant enzyme H132Q, in 10 mM Tris-HCl (pH 7.6) and 20 mM NaCl, at 37°C); 1.4 s-1 for vesicle-associated membrane protein-2 (mutant enzyme I191D, in 10 mM Tris-HCl (pH 7.6) and 20 mM NaCl, at 37°C); 1.52 s-1 for vesicle-associated membrane protein-2 (mutant enzyme W315A, in 10 mM Tris-HCl (pH 7.6) and 20 mM NaCl, at 37°C); 1.6 s-1 for vesicle-associated membrane protein-2 (mutant enzyme F50D, in 10 mM Tris-HCl (pH 7.6) and 20 mM NaCl, at 37°C); 2.38 s-1 for vesicle-associated membrane protein-2 (mutant enzyme R23D/H132A, in 10 mM Tris-HCl (pH 7.6) and 20 mM NaCl, at 37°C); 3.92 s-1 for vesicle-associated membrane protein-2 (mutant enzyme W315D, in 10 mM Tris-HCl (pH 7.6) and 20 mM NaCl, at 37°C); 5.86 s-1 for vesicle-associated membrane protein-2 (mutant enzyme W44A/I152A/P154A, in 10 mM Tris-HCl (pH 7.6) and 20 mM NaCl, at 37°C); 6.35 s-1 for vesicle-associated membrane protein-2 (mutant enzyme P154D, in 10 mM Tris-HCl (pH 7.6) and 20 mM NaCl, at 37°C); 6.88 s-1 for vesicle-associated membrane protein-2 (wild type enzyme, in 10 mM Tris-HCl (pH 7.6) and 20 mM NaCl, at 37°C)
kcat/KM: 2.5 mM-1 s-1 for vesicle-associated membrane protein-2 (mutant enzyme I151D, in 10 mM Tris-HCl (pH 7.6) and 20 mM NaCl, at 37°C); 8.9 mM-1 s-1 for vesicle-associated membrane protein-2 (mutant enzyme F50D/I191D, in 10 mM Tris-HCl (pH 7.6) and 20 mM NaCl, at 37°C); 24 mM-1 s-1 for vesicle-associated membrane protein-2 (mutant enzyme H132Q, in 10 mM Tris-HCl (pH 7.6) and 20 mM NaCl, at 37°C); 36 mM-1 s-1 for vesicle-associated membrane protein-2 (mutant enzyme Y168D/L200D, in 10 mM Tris-HCl (pH 7.6) and 20 mM NaCl, at 37°C); 58 mM-1 s-1 for vesicle-associated membrane protein-2 (mutant enzyme F50A/I191A, in 10 mM Tris-HCl (pH 7.6) and 20 mM NaCl, at 37°C); 66 mM-1 s-1 for vesicle-associated membrane protein-2 (mutant enzyme R63E, in 10 mM Tris-HCl (pH 7.6) and 20 mM NaCl, at 37°C); 72 mM-1 s-1 for vesicle-associated membrane protein-2 (mutant enzyme R23D/H132A, in 10 mM Tris-HCl (pH 7.6) and 20 mM NaCl, at 37°C); 81 mM-1 s-1 for vesicle-associated membrane protein-2 (mutant enzyme R372A, in 10 mM Tris-HCl (pH 7.6) and 20 mM NaCl, at 37°C); 82 mM-1 s-1 for vesicle-associated membrane protein-2 (mutant enzyme W315D, in 10 mM Tris-HCl (pH 7.6) and 20 mM NaCl, at 37°C); 150 mM-1 s-1 for vesicle-associated membrane protein-2 (mutant enzyme W315A, in 10 mM Tris-HCl (pH 7.6) and 20 mM NaCl, at 37°C); 180 mM-1 s-1 for vesicle-associated membrane protein-2 (mutant enzyme R63A, in 10 mM Tris-HCl (pH 7.6) and 20 mM NaCl, at 37°C); 180 mM-1 s-1 for vesicle-associated membrane protein-2 (mutant enzyme W44A/I152A/P154A, in 10 mM Tris-HCl (pH 7.6) and 20 mM NaCl, at 37°C); 340 mM-1 s-1 for vesicle-associated membrane protein-2 (mutant enzyme L200D, in 10 mM Tris-HCl (pH 7.6) and 20 mM NaCl, at 37°C); 390 mM-1 s-1 for vesicle-associated membrane protein-2 (mutant enzyme I191D, in 10 mM Tris-HCl (pH 7.6) and 20 mM NaCl, at 37°C); 490 mM-1 s-1 for vesicle-associated membrane protein-2 (mutant enzyme F50D, in 10 mM Tris-HCl (pH 7.6) and 20 mM NaCl, at 37°C); 540 mM-1 s-1 for vesicle-associated membrane protein-2 (mutant enzyme P154D, in 10 mM Tris-HCl (pH 7.6) and 20 mM NaCl, at 37°C); 2360 mM-1 s-1 for vesicle-associated membrane protein-2 (wild type enzyme, in 10 mM Tris-HCl (pH 7.6) and 20 mM NaCl, at 37°C)
Variants: F50A (the mutant shows wild type activity); F50A/I191A (the mutant shows 60fold activity reduction compared to the wild type enzyme); F50D (the mutant shows 4fold activity reduction compared to the wild type enzyme); F50D/I191D (the mutant shows 400fold activity reduction compared to the wild type enzyme); H132A (the mutant shows wild type activity); H132D (inactive); H132Q (the mutant shows 100fold activity reduction compared to the wild type enzyme); I151A (the mutant shows 2fold activity reduction compared to the wild type enzyme); I151D (the mutant shows 1000fold activity reduction compared to the wild type enzyme); I152D (the mutant shows 2fold activity reduction compared to the wild type enzyme); I191A (the mutant shows wild type activity); I191D (the mutant shows 4fold activity reduction compared to the wild type enzyme); L200A (the mutant shows 2fold activity reduction compared to the wild type enzyme); L200D (the mutant shows 8fold activity reduction compared to the wild type enzyme); P154D (the mutant shows 4fold activity reduction compared to the wild type enzyme); R23A (the mutant shows wild type activity); R23D/H132A (the mutant shows 25fold activity reduction compared to the wild type enzyme); R372A (the mutant shows 40fold activity reduction compared to the wild type enzyme); R63A (the mutant shows 10fold activity reduction compared to the wild type enzyme); R63E (the mutant shows 50fold activity reduction compared to the wild type enzyme); V148/I151A (the mutant shows 15fold activity reduction compared to the wild type enzyme); V148A (the mutant shows wild type activity); V148D (the mutant shows wild type activity); W315A (the mutant shows 20fold activity reduction compared to the wild type enzyme); W315D (the mutant shows 40fold activity reduction compared to the wild type enzyme); W44A/I152A/P154A (the mutant shows 20fold activity reduction compared to the wild type enzyme); W44D (the mutant shows 2fold activity reduction compared to the wild type enzyme); Y168A (the mutant shows wild type activity); Y168A/L200A (the mutant shows 2fold activity reduction compared to the wild type enzyme); Y168D (the mutant shows 2fold activity reduction compared to the wild type enzyme); Y168D/L200D (the mutant shows 60fold activity reduction compared to the wild type enzyme)
Cloning: expressed in Escherichia coli BL21(DE3)-RIL cells
Names used: BoNT/D; botulinum neurotoxin D light chain; LC/D

Dadgar, S.; Ramjan, Z.; Floriano, W. Paclitaxel is an inhibitor and its boron dipyrromethene derivative is a fluorescent recognition agent for botulinum neurotoxin subtype A (2013), J. Med. Chem., 56, 2791-2803.
Organisms: Clostridium botulinum
Protein: botA (P10845)
Natural substrates and products: SNAP-25 + H2O -> ?
Substrates and products: SNAPtide + H2O -> ?
Inhibitors (-): aminopterin (11% inhibition at 0.01 mM); desmosine (25% inhibition at 0.01 mM); EDTA; monensin (38% inhibition at 0.01 mM); not inhibited by D-fructose; paclitaxel (95% inhibition at 0.01 mM)
IC50: 0.0052 mM for paclitaxel (at pH 8.2 and 37°C)
Names used: BoNT/A; botulinum neurotoxin subtype A

Opsenica, I.; Tot, M.; Gomba, L.; Nuss, J.; Sciotti, R.; Bavari, S.; Burnett, J.; Solaja, B. 4-amino-7-chloroquinolines: Probing ligand efficiency provides botulinum neurotoxin serotype a light chain inhibitors with significant antiprotozoal activity (2013), J. Med. Chem., 56, 5860-5871.
Organisms: Clostridium botulinum
Protein: botA (P10845)
Natural substrates and products: SNAP-25 + H2O -> (not stated); synaptobrevin + H2O -> (not stated); Syntaxin + H2O -> (not stated)
Substrates and products: SNAP-25 + H2O -> (not stated); synaptobrevin + H2O -> (not stated); Syntaxin + H2O -> (not stated)
Metals and ions: Zn2+ zinc metalloprotease
Inhibitors (-): (3alpha,5beta,7alpha,12alpha,17alpha)-24-([2-[(7-chloroquinolin-4-yl)amino]ethyl]amino)cholane-3,7,12-triyl triacetate 90% inhibition at 0.02 mM; bis-aminoquinoline 60% inhibition at 0.02 mM; Chloroquinone 7% inhibition at 0.02 mM; mefloquine 28% inhibition at 0.02 mM; not inhibited by artemisin; N-(4-bromobenzyl)-N'-(7-chloroquinolin-4-yl)ethane-1,2-diamine 69% inhibition at 0.02 mM; N-(4-bromobenzyl)-N'-(7-chloroquinolin-4-yl)propane-1,3-diamine 68% inhibition at 0.02 mM; N-(4-tert-butylbenzyl)-N'-(7-chloroquinolin-4-yl)ethane-1,2-diamine 47% inhibition at 0.02 mM; N-(4-tert-butylbenzyl)-N'-(7-chloroquinolin-4-yl)propane-1,3-diamine 50.28% inhibition at 0.02 mM; N-(7-chloroquinolin-4-yl)-N'-(4-fluorobenzyl)ethane-1,2-diamine 68% inhibition at 0.02 mM; N-(7-chloroquinolin-4-yl)-N'-(4-fluorobenzyl)propane-1,3-diamine 50.09% inhibition at 0.02 mM; N-(7-chloroquinolin-4-yl)-N'-(4-methoxybenzyl)ethane-1,2-diamine 18% inhibition at 0.02 mM; N-(7-chloroquinolin-4-yl)-N'-(4-methoxybenzyl)propane-1,3-diamine 14% inhibition at 0.02 mM; N-(7-chloroquinolin-4-yl)-N'-(pyridin-3-ylmethyl)ethane-1,2-diamine 25% inhibition at 0.02 mM; N-(7-chloroquinolin-4-yl)-N'-(pyridin-3-ylmethyl)propane-1,3-diamine 39.89% inhibition at 0.02 mM; N-(7-chloroquinolin-4-yl)-N'-(pyridin-4-ylmethyl)ethane-1,2-diamine 24% inhibition at 0.02 mM; N-(7-chloroquinolin-4-yl)-N'-(pyridin-4-ylmethyl)propane-1,3-diamine 42.29% inhibition at 0.02 mM; N-(7-chloroquinolin-4-yl)-N'-adamantylethane-1,2-diamine 51.4% inhibition at 0.02 mM; N-(7-chloroquinolin-4-yl)-N'-[(4-methoxypyridin-3-yl)methyl]ethane-1,2-diamine 19% inhibition at 0.02 mM; N-(7-chloroquinolin-4-yl)-N'-[(4-methoxypyridin-3-yl)methyl]propane-1,3-diamine 43.25% inhibition at 0.02 mM; N-benzyl-N'-(7-chloroquinolin-4-yl)ethane-1,2-diamine 52% inhibition at 0.02 mM; N-benzyl-N'-(7-chloroquinolin-4-yl)propane-1,3-diamine 51.83% inhibition at 0.02 mM; N-[(4-chloropyridin-3-yl)methyl]-N'-(7-chloroquinolin-4-yl)ethane-1,2-diamine 23% inhibition at 0.02 mM; N-[(4-chloropyridin-3-yl)methyl]-N'-(7-chloroquinolin-4-yl)propane-1,3-diamine 35.87% inhibition at 0.02 mM
Subunits: heterodimer 1 * 100000 + 1 * 50000, SDS-PAGE
Molecular weight: 50000 1 * 100000 + 1 * 50000, SDS-PAGE; 100000 1 * 100000 + 1 * 50000, SDS-PAGE
Names used: BoNT/A LC; botulinum neurotoxin serotype A light chain
IC50 (mM): 0.01 pH and temperature not specified in the publication Clostridium botulinum (3alpha,5beta,7alpha,12alpha,17alpha)-24-([2-[(7-chloroquinolin-4-yl)amino]ethyl]amino)cholane-3,7,12-triyl triacetate 0.0113 at pH 7.3 and 37°C Clostridium botulinum bis-aminoquinoline 0.0189 pH and temperature not specified in the publication Clostridium botulinum N-(7-chloroquinolin-4-yl)-N'-adamantylethane-1,2-diamine

Matsui, T.; Gu, S.; Lam, K.; Carter, L.; Rummel, A.; Mathews, I.; Jin, R. Structural basis of the pH-dependent assembly of a botulinum neurotoxin complex (2014), J. Mol. Biol., 426, 3773-3782.
Organisms: Clostridium botulinum
Protein: botA (P10845) (botulinum neurotoxin subtype A)
Natural substrates and products: SNAP-25 + H2O -> ?
Function: physiological function (non-toxic non-hemagglutinin protein forms the minimally functional progenitor toxin complex with botulinum neurotoxin which protects the enzyme in the gastrointestinal tract at acidic pH values and releases it upon entry into the circulation)
Variants: E224Q/R363A/Y366F (enzymatically inactive)
Crystal structure: in complex with non-toxic non-hemagglutinin protein, small-angle X-ray scattering
Names used: BoNT/A (subtype); Botulinum neurotoxin

Berntsson, R.; Peng, L.; Dong, M.; Stenmark, P. Structure of dual receptor binding to botulinum neurotoxin B (2013), Nat. Commun., 4, 2058.
Organisms: Clostridium botulinum
Protein: Q33CP3
Crystal structure: subtype BoNT/B bound to both its protein receptor and ganglioside 1a, vapor diffusion method, using 0.2 M MgCl2, 0.1M HEPES pH 7.0-7.2 and 20-24% (w/v) PEG 6000
Cloning: expressed in Escherichia coli BL21 cells
Purification: Ni-NTA column chromatography and Superdex 200 gel filtration
Names used: BoNT/B (subtype); botulinum neurotoxin B

Benoit, R.; Frey, D.; Hilbert, M.; Kevenaar, J.; Wieser, M.; Stirnimann, C.; McMillan, D.; Ceska, T.; Lebon, F.; Jaussi, R.; Steinmetz, M.; Schertler, G.; Hoogenraad, C.; Capitani, G.; Kammerer, R. Structural basis for recognition of synaptic vesicle protein 2C by botulinum neurotoxin A (2014), Nature, 505, 108-111.
Organisms: Clostridium botulinum
Protein: botA (P10845)
Natural substrates and products: Neuroexocytosis multi-subunit complex + H2O -> ?; SNAP-25 + H2O -> ?; synaptobrevin + H2O -> ?
Crystal structure: botulinum neurotoxin A-receptor-binding domain in complex with the SV2C luminal domain, vapor diffusion method, using 100 mM HEPES, pH 7.5, 6% (w/v) PEG 8000, 8% (v/v) glycerol and 100 mM NaCl
Cloning: expressed in Escherichia coli NiCo21(DE3) cells
Purification: immobilized metal affinity chromatography or GST Sepharose affinity chromatography followed by Superdex 200 gel filtration
Names used: BoNT/A (subtype); botulinum neurotoxin a

Ben David, A.; Torgeman, A.; Barnea, A.; Zichel, R. Expression, purification and characterization of the receptor-binding domain of botulinum neurotoxin serotype B as a vaccine candidate (2015), Protein Expr. Purif., 110, 122-129.
Organisms: Clostridium botulinum, Clostridium botulinum B
Protein: botB (P10844) [Clostridium botulinum, Clostridium botulinum B]
Inhibitors (-): the receptor-binding domain of botulinum neurotoxin serotype B significantly delays intoxication by botulinum neurotoxin serotype B [Clostridium botulinum]
Cloning: the receptor-binding domain of botulinum neurotoxin serotype B is expressed in Escherichia coli BL21(DE3) cells [Clostridium botulinum]
Purification: HisTrap nickel affinity column chromatography [Clostridium botulinum]
Names used: BoNT/B (serotype) [Clostridium botulinum]; botulinum neurotoxin B [Clostridium botulinum]